Ppp1r3a (MGI:MGI:2153588)
Organism: Mus musculus
Type: Gene Ontology causal activity model

Annotated activities:
- Ppp1r3a acts causally upstream of or within glycogen metabolic process [author statement supported by traceable reference: PMID 11361130]
- Ppp1r3a has protein serine/threonine phosphatase activity [sequence orthology: PMID 11361130]